MNXR131646: alcohol dehydrogenase (nicotinoprotein)

Reaction: pentan-1-ol (MNXM12601) + N,N-dimethyl-4-nitrosoaniline (MNXM2697) = 4-(hydroxylamino)-N,N-dimethylaniline (MNXM2616) + pentanal (MNXM730613)
Mass and charge balanced.
EC numbers: 1.1.99; 1.1.99.36 (alcohol dehydrogenase (nicotinoprotein))

The same reaction in each source database:
- SABIO-RK 12978: 1-Pentanol + N,N-Dimethyl-4-nitrosoaniline = 1-Pentanal + 4-(Hydroxylamino)-N,N-dimethylaniline
